Pathway: heme O biosynthesis
Organism: Wolbachia sp. subsp. Drosophila simulans (strain wRi)

Class: Porphyrin-containing compound metabolism

Sub-pathway: heme O from protoheme
Step 1 of 1: Protoheme IX farnesyltransferase, gene ctaB (WRi_004810), UniProt C0R2X3, EC 2.5.1.141
  heme b + (2E,6E)-farnesyl diphosphate + H2O = Fe(II)-heme o + diphosphate [RHEA:28070]
  Location: Cell inner membrane; Multi-pass membrane protein
  Evidence for the pathway: by sequence model
